orotate phosphoribosyltransferase (Orotate phosphoribosyltransferase, pyrE, UniProt A6VED8)

Organism: Pseudomonas paraeruginosa PA7
EC: 2.4.2.10
Copies in the complex: 2

Function
Catalyzes the transfer of a ribosyl phosphate group from 5-phosphoribose 1-diphosphate to orotate, leading to the formation of orotidine monophosphate (OMP).

Reactions catalysed
Orotic acid + Phosphoribosyl pyrophosphate => Pyrophosphate + Orotidylic acid